Interactions between chronic inflammatory pathways, MetS, and various skin diseases
Metabolic syndrome and dermatological diseases: association and treatment. Jiali Xia, et al. Nutr Metab (Lond). 2025;22(NA). PMC12057268, F1

The interactions between chronic inflammatory pathways, MetS, and various skin diseases. These interactions are primarily influenced by dietary habits, immune responses, IR, and metabolic complications. High consumption of sugar, carbohydrates, and dairy activates the PI3K/AKT and mTORC1 pathways, leading to gut microbiota dysbiosis, particularly affecting Akkermansia muciniphila. Th17 and Th1 cell activation increases the secretion of pro-inflammatory cytokines (TNF-α, IL-22, IL-17, IFN-γ, and IL-2/4/6/10), worsening psoriasis through the JAK-STAT and NF-κB pathways, which inhibit apoptosis and promote angiogenesis. NF-κB activation leads to IR, higher insulin and C-peptide levels, and increased androgen levels, intensifying sebaceous gland activity and promoting acne. Obesity is associated with Th1/Th22 cell activation and elevated IL-3/4 levels, resulting in adipokine changes (abnormal adiponectin and elevated resistin) and endothelial inflammation (McP-1, VCAM-1, and ICAM-1), indicating autoimmune dysfunction. Dysregulated lipid production promotes Cutibacterium acnes colonization, exacerbating acne. Enhanced IGF-1 and increased EGF and TGF-β2 levels cause excessive cell differentiation and proliferation, contributing to psoriasis and SLE. Oxidative stress damages intracellular proteins and DNA, increasing the risk of autoimmune disorders, including vitiligo and SLE. CVD risk is elevated because of TLR4/JNK/MAPK pathway activation, increasing TNF-α, IL-1β, and IL-6 levels. Mitochondrial dysfunction leads to diabetes, with lipid ROS causing further cellular damage. This overview highlights the complex relationship between diet, immune response, MetS, and skin diseases, providing a foundation for future research and targeted therapeutic strategies

Text mining of the figure suggests these Homo sapiens genes: TLR4, IL4, IL3, IGF1, VCAM1, ICAM1, EGF, BTNL2, BACH2, IL2RA, SH2B3, EGFR
